Pathway: L-arginine biosynthesis
Organism: Syntrophotalea carbinolica (strain DSM 2380 / NBRC 103641 / GraBd1) (Pelobacter carbinolicus)

Class: Amino-acid biosynthesis

Sub-pathway: L-ornithine and N-acetyl-L-glutamate from L-glutamate and N(2)-acetyl-L-ornithine (cyclic)
Step 1 of 1: Arginine biosynthesis bifunctional protein ArgJ, gene argJ (Pcar_2322), UniProt Q3A246, EC 2.3.1.35, 2.3.1.1
  N(2)-acetyl-L-ornithine + L-glutamate = N-acetyl-L-glutamate + L-ornithine [RHEA:15349]
  L-glutamate + acetyl-CoA = N-acetyl-L-glutamate + CoA + H(+) [RHEA:24292]
  Location: Cytoplasm
  Evidence for the pathway: by sequence model

Sub-pathway: N(2)-acetyl-L-ornithine from L-glutamate
Step 1 of 4: Arginine biosynthesis bifunctional protein ArgJ, gene argJ (Pcar_2322), UniProt Q3A246, EC 2.3.1.35, 2.3.1.1
  N(2)-acetyl-L-ornithine + L-glutamate = N-acetyl-L-glutamate + L-ornithine [RHEA:15349]
  L-glutamate + acetyl-CoA = N-acetyl-L-glutamate + CoA + H(+) [RHEA:24292]
  Location: Cytoplasm
  Function: Catalyzes two activities which are involved in the cyclic version of arginine biosynthesis: the synthesis of N-acetylglutamate from glutamate and acetyl-CoA as the acetyl donor, and of ornithine by transacetylation between N(2)-acetylornithine and glutamate.
  Evidence for the pathway: by sequence model
Step 2 of 4: Acetylglutamate kinase, gene argB (Pcar_2413), UniProt Q3A1V5, EC 2.7.2.8
  N-acetyl-L-glutamate + ATP = N-acetyl-L-glutamyl 5-phosphate + ADP [RHEA:14629]
  Location: Cytoplasm
  Evidence for the pathway: by sequence model
Step 3 of 4: N-acetyl-gamma-glutamyl-phosphate reductase, gene argC (Pcar_1898), UniProt Q3A3B8, EC 1.2.1.38
  N-acetyl-L-glutamate 5-semialdehyde + phosphate + NADP(+) = N-acetyl-L-glutamyl 5-phosphate + NADPH + H(+) [RHEA:21588]
  Location: Cytoplasm
  Evidence for the pathway: by sequence model

Sub-pathway: carbamoyl phosphate from bicarbonate
Step 1 of 1: Carbamoyl phosphate synthase small chain, gene carA (Pcar_1613), UniProt Q3A450, EC 6.3.5.5
  hydrogencarbonate + L-glutamine + 2 ATP + H2O = carbamoyl phosphate + L-glutamate + 2 ADP + phosphate + 2 H(+) [RHEA:18633]
  L-glutamine + H2O = L-glutamate + NH4(+) [RHEA:15889]
  Function: Small subunit of the glutamine-dependent carbamoyl phosphate synthetase (CPSase). CPSase catalyzes the formation of carbamoyl phosphate from the ammonia moiety of glutamine, carbonate, and phosphate donated by ATP, constituting the first step of 2 biosynthetic pathways, one leading to arginine and/or urea and the other to pyrimidine nucleotides. The small subunit (glutamine amidotransferase) binds and cleaves glutamine to supply the large subunit with the substrate ammonia.
  Evidence for the pathway: by sequence model

Sub-pathway: L-arginine from L-ornithine and carbamoyl phosphate
Step 1 of 3: Ornithine carbamoyltransferase, gene argF (Pcar_2415), UniProt Q3A1V3, EC 2.1.3.3
  carbamoyl phosphate + L-ornithine = L-citrulline + phosphate + H(+) [RHEA:19513]
  Location: Cytoplasm
  Function: Reversibly catalyzes the transfer of the carbamoyl group from carbamoyl phosphate (CP) to the N(epsilon) atom of ornithine (ORN) to produce L-citrulline.
  Evidence for the pathway: by sequence model
Step 2 of 3: Argininosuccinate synthase, gene argG (Pcar_2417), UniProt Q3A1V1, EC 6.3.4.5
  L-citrulline + L-aspartate + ATP = 2-(N(omega)-L-arginino)succinate + AMP + diphosphate + H(+) [RHEA:10932]
  Location: Cytoplasm
  Evidence for the pathway: by sequence model
Step 3 of 3: Argininosuccinate lyase, gene argH (Pcar_2418), UniProt Q3A1V0, EC 4.3.2.1
  2-(N(omega)-L-arginino)succinate = fumarate + L-arginine [RHEA:24020]
  Location: Cytoplasm
  Evidence for the pathway: by sequence model
